Inner membrane protein YdgK (ydgK, b1626, UniProt P76180)

Organism: Escherichia coli K-12 MG1655
General function: plasma membrane

Gene Ontology:
Function: integral component of membrane; plasma membrane